NPTN
Organism: Homo sapiens
Identifier: Q9Y639
Protein name: Neuroplastin

Regulation collected from pathway and interaction resources:
IL2RB (Interleukin-2 receptor subunit beta) acts on NPTN [Cellinker; PMID 8507186]
PIP (Prolactin-inducible protein) acts on NPTN [CellTalkDB, Fantom5, STRING, iTALK; PMID 32196115]
AR (Androgen receptor) regulates transcription of NPTN [HTRIdb; PMID 20610535]

Intercellular roles and location: adhesion, cell adhesion, cell surface, intracellular, ligand, plasma membrane, plasma membrane transmembrane, receptor, transmembrane, transmembrane predicted